Organism: Rhodobacterales
Source: RegPrecise 3
Regulator type: Transcription factor
Regulation mode: activator (repressor)
Genomes: Silicibacter TM1040 (19 genes); Sulfitobacter sp. EE-36 (8 genes); Silicibacter pomeroyi DSS-3 (19 genes); Oceanicola batsensis HTCC2597 (15 genes); Rhodobacter sphaeroides 2.4.1 (20 genes); Jannaschia sp. CCS1 (11 genes); Loktanella vestfoldensis SKA53 (10 genes); Oceanicola granulosus HTCC2516 (1 genes); Roseobacter sp. MED193 (17 genes); Roseovarius sp. 217 (19 genes); Rhodobacterales bacterium HTCC2654 (18 genes); Paracoccus denitrificans PD1222 (14 genes)
Most common sites: ATCTTGATCCAGATCAAACT, ACATTGATCTGTATCAAGAT, TATTTGACCTGTATCAAGGA, ATCTTGATACAGATCAATGT, TTTTTGATCCACGTCAAAGT, TTTTTGATCTAAGTCAAGAA

Regulated gene orthologs, most conserved first:
- ccoN (Cytochrome c oxidase subunit CcoN (EC 1.9.3.1)): 11 of 12 genomes (TM1040_2545, EE36_02238, SPO3526, OB2597_20571, RSP_0696, Jann_3857, SKA53_08741, MED193_11228, ROS217_12226, RB2654_10029, Pden_1848)
- ccoO (Cytochrome c oxidase subunit CcoO (EC 1.9.3.1)): 11 of 12 genomes (TM1040_2544, EE36_02233, SPO3525, OB2597_20576, RSP_0695, Jann_3856, SKA53_08736, MED193_11223, ROS217_12231, RB2654_10024, Pden_1847)
- ccoQ (Cytochrome c oxidase subunit CcoQ (EC 1.9.3.1)): 11 of 12 genomes (TM1040_2543, EE36_02228, SPO3524, OB2597_20581, RSP_0694, Jann_3855, SKA53_08731, MED193_11218, ROS217_12236, RB2654_10019, Pden_1846)
- ccoP (Cytochrome c oxidase subunit CcoP (EC 1.9.3.1)): 11 of 12 genomes (TM1040_2542, EE36_02223, SPO3523, OB2597_20586, RSP_0693, Jann_3854, SKA53_08726, MED193_11213, ROS217_12241, RB2654_10014, Pden_1845)
- ccoG (Type cbb3 cytochrome oxidase biogenesis protein CcoG, involved in Cu oxidation): 11 of 12 genomes (TM1040_2540, EE36_02218, SPO3522, OB2597_20591, RSP_0692, Jann_3853, SKA53_08641, MED193_11193, ROS217_12261, RB2654_10004, Pden_1844)
- ccoH (Type cbb3 cytochrome oxidase biogenesis protein CcoH): 11 of 12 genomes (TM1040_2539, EE36_02213, SPO3521, OB2597_20596, RSP_0691, Jann_3852, SKA53_08646, MED193_11188, ROS217_12266, RB2654_09999, Pden_1843)
- ccoI (Type cbb3 cytochrome oxidase biogenesis protein CcoI; Copper-translocating P-type ATPase (EC 3.6.3.4)): 11 of 12 genomes (TM1040_2538, EE36_02208, SPO3520, OB2597_20601, RSP_0690, Jann_3851, SKA53_08651, MED193_11183, ROS217_12271, RB2654_09994, Pden_1842)
- ccoS (Type cbb3 cytochrome oxidase biogenesis protein CcoS, involved in heme b insertion): 11 of 12 genomes (TM1040_2537, EE36_02203, SPO3519, OB2597_20606, RSP_0689, Jann_3850, SKA53_08656, MED193_11178, ROS217_12276, RB2654_09989, Pden_1841)
- hemA (5-aminolevulinate synthase (EC 2.3.1.37)): 10 of 12 genomes (TM1040_0860, SPO2596, OB2597_01932, RSP_2984, Jann_1933, SKA53_02751, MED193_21064, ROS217_21737, RB2654_03389, Pden_1822)
- uspA (Predicted universal stress protein UspA): 9 of 12 genomes (TM1040_2546, SPO3527, RSP_0697, SKA53_08751, OG2516_17525, MED193_11233, ROS217_12221, RB2654_10034, Pden_1849)
- fnrN (Nitrogen fixation and oxygen response transcriptional regulator FnrN, Crp family): 8 of 12 genomes (TM1040_2547, SPO3531, RSP_0698, Jann_3858, MED193_11238, ROS217_12216, RB2654_10044, Pden_1850)
- ctaC (Cytochrome c oxidase polypeptide II (EC 1.9.3.1)): 7 of 12 genomes (TM1040_2336, SPO3076, OB2597_15845, RSP_1826, MED193_08963, ROS217_04445, RB2654_06514)
- ctaB (Heme O synthase, protoheme IX farnesyltransferase (EC 2.5.1.-) COX10-CtaB): 7 of 12 genomes (TM1040_2335, SPO3075, OB2597_15850, RSP_1827, MED193_08958, ROS217_04440, RB2654_06509)
- ctaG (Cytochrome oxidase biogenesis protein Cox11-CtaG, copper delivery to Cox1): 7 of 12 genomes (TM1040_2333, SPO3074, OB2597_15860, RSP_1828, MED193_08948, ROS217_04430, RB2654_06499)
- ctaE (Cytochrome c oxidase polypeptide III (EC 1.9.3.1)): 7 of 12 genomes (TM1040_2332, SPO3073, OB2597_15865, RSP_1829, MED193_08943, ROS217_04425, RB2654_06494)
- hemN (Coproporphyrinogen III oxidase, oxygen-independent (EC 1.3.99.22)): 7 of 12 genomes (TM1040_2548, SPO3532, RSP_0699, Jann_3859, ROS217_12211, RB2654_10049, Pden_1851)
- ctaD (Cytochrome c oxidase polypeptide I (EC 1.9.3.1)): 7 of 12 genomes (TM1040_2291, SPO1383, OB2597_06915, RSP_1877, MED193_08728, ROS217_15111, RB2654_08222)
- ctaX (Hypothetical protein in cta gene cluster): 6 of 12 genomes (TM1040_2334, OB2597_15855, RSP_6021, MED193_08953, ROS217_04435, RB2654_06504)
- ompW (Outer membrane protein W precursor): 5 of 12 genomes (TM1040_0734, SPO2792, RSP_2507, ROS217_20807, Pden_3636)
- ccpR (Cytochrome c551 peroxidase (EC 1.11.1.5)): 3 of 12 genomes (SPO0330, RSP_2395, Pden_0893)

Regulog: FnrN - Rhodobacterales
Biological process: Oxidative stress response; Nitrogen fixation
Effector: Oxygen
Regulator family: CRP
